Organism: Salmonella typhi

Member: Vi polysaccharide biosynthesis protein TviA, gene tviA (STY4662), UniProt Q04971
Member: Vi polysaccharide biosynthesis protein TviD, gene tviD (STY4659), UniProt Q04974
  Function: May be required for maturation of the Vi polysaccharide.
Member: Vi polysaccharide biosynthesis protein VipC/TviE, gene vipC (STY4656), UniProt Q04975
Member: UDP-N-acetyl-D-glucosamine 6-dehydrogenase, gene wcdA (STY4661), UniProt Q04972, EC 1.1.1.136
  UDP-N-acetyl-alpha-D-glucosamine + 2 NAD(+) + H2O => UDP-2-acetamido-2-deoxy-alpha-D-glucuronate + 2 NADH + 3 H(+) [RHEA:13325] PMID:16800641
  Function: Dehydrogenase required for the biosynthesis of the capsular polysaccharide, commonly referred as the Vi antigen, an important virulence factor (PubMed:8331073). Catalyzes the conversion of UDP-N-acetylglucosamine (UDP-GlcNAc) to UDP-N-acetylglucosaminuronic acid (UDP-GlcNAcA) (PubMed:16800641). Cannot use UDP-GalNAc, UDP-Glc and UDP-Gal as substrates (PubMed:16800641).
  Evidence for the pathway: experimental (PMID:8331073, PMID:16800641, PMID:8248629)
Member: UDP-N-acetyl-alpha-D-glucosaminouronate 4-epimerase, gene wcdB (STY4660), UniProt Q04973, EC 5.1.3.45, 5.1.3.7
  UDP-2-acetamido-2-deoxy-alpha-D-glucuronate => UDP-2-acetamido-2-deoxy-alpha-D-galacturonate [RHEA:81511] PMID:16800641
  UDP-N-acetyl-alpha-D-glucosamine = UDP-N-acetyl-alpha-D-galactosamine [RHEA:20517] PMID:16800641
  Cofactors: NAD(+)
  Evidence for the pathway: experimental (PMID:8331073, PMID:16800641, PMID:8248629)

Pathway: Vi-antigen biosynthesis (glycan metabolism) in Salmonella typhi.
